Ripk4 (receptor-interacting serine-threonine kinase 4)
Mus musculus, PhosphoSitePlus regulatory sites

Protein type: EC 2.7.11.1; KINASE; Kinase, protein; Protein kinase, Ser/Thr (non-receptor); Protein kinase, TKL
UniProt: Q9ERK0

Modified sites with a known effect (1):
- T184 phosphorylation: SMDGLFGtIAYLPPE | domain Pkinase | function: enzymatic activity, induced | process: transcription, altered | note: WT ANKRD3 and even mutant T184A can activate NFkB. | PMID 12676934
